RHEA:18329: (+)-sabinol dehydrogenase

Enzyme classification: EC 1.1.1.228, (+)-sabinol dehydrogenase
Equation: (1S,3R,5S)-sabinol + NAD(+) = (1S,5S)-sabinone + NADH + H(+)
Left side:
- (1S,3R,5S)-sabinol [(+)-cis-sabinol]: CHEBI:15387; formula C10H16O, charge 0; SMILES C=C1[C@H](O)C[C@]2(C(C)C)C[C@H]12
- NAD(+) [NAD(1−)]: CHEBI:57540; formula C21H26N7O14P2, charge -1; SMILES NC(=O)c1ccc[n+]([C@@H]2O[C@H](COP(=O)([O-])OP(=O)([O-])OC[C@H]3O[C@@H](n4cnc5c(N)ncnc54)[C@H](O)[C@@H]3O)[C@@H](O)[C@H]2O)c1
Right side:
- (1S,5S)-sabinone [(+)-sabinone]: CHEBI:15403; formula C10H14O, charge 0; SMILES C=C1C(=O)C[C@]2(C(C)C)C[C@H]12
- NADH [NADH(2−)]: CHEBI:57945; formula C21H27N7O14P2, charge -2; SMILES NC(=O)C1=CN([C@@H]2O[C@H](COP(=O)([O-])OP(=O)([O-])OC[C@H]3O[C@@H](n4cnc5c(N)ncnc54)[C@H](O)[C@@H]3O)[C@@H](O)[C@H]2O)C=CC1
- H(+) [hydron]: CHEBI:15378; formula H, charge 1; SMILES [H+]
Reaction SMILES (left to right): [H][C@]12C[C@@]1(C(C)C)C[C@@H](O)C2=C.NC(=O)C1=CC=C[N+]([C@@H]2O[C@H](COP(=O)([O-])OP(=O)([O-])OC[C@H]3O[C@@H](N4C=NC5=C4N=CN=C5N)[C@H](O)[C@@H]3O)[C@@H](O)[C@H]2O)=C1>>C=C1C(=O)C[C@]2(C(C)C)C[C@H]12.NC(=O)C1=CN([C@@H]2O[C@H](COP(=O)([O-])OP(=O)([O-])OC[C@H]3O[C@@H](N4C=NC5=C4N=CN=C5N)[C@H](O)[C@@H]3O)[C@@H](O)[C@H]2O)C=CC1.[H+]
Status: approved, chemically balanced.
Gene Ontology function: GO:0047502 (+)-sabinol dehydrogenase activity
Cross-references: MetaCyc %2b-SABINOL-DEHYDROGENASE-RXN; KEGG R03745

Literature: PMID:3310901
